Glucocorticoids Significantly Influence the Transcriptome of Bone Microvascular Endothelial Cells of Human Femoral Head.
Glucocorticoids Significantly Influence the Transcriptome of Bone Microvascular Endothelial Cells of Human Femoral Head. Qing-Sheng Yu, et al. Chin Med J (Engl). 2015 Jul 20;128(14):1956-1963. PMC4717923, F4

Co-expression network composed with differentially expressed transcriptomes. (a) Co-expression network composed with differentially expressed microRNAs and their correlated genes (Pearson's correlation coefficient minimum of 0.99). (b) Co-expression network composed with differentially expressed lncRNAs and their correlated genes (Pearson's correlation coefficient minimum of 0.99). (c) KEGG pathway analysis is a functional analysis that maps genes to pathways. The “Foxo Signaling Pathway” shows modulation in apoptotic signatures and may associate with onset of avascular osteonecrosis.

Automatic matches of the figure's words to Mus musculus gene names (unchecked): Nlk, Por, Ng
